A glycan

Properties:
* Mass: 447.4
* Composition: (Fuc)1 (GalNAc)1 (S)1

This glycan is (Fuc)1 (GalNAc)1 (S)1.
KEGG glycan G08078

Cross-references:
* CCSD
* GlyTouCan: G49883NJ
* JCGGDB: JCGG-STR013702
